Receptor: AT5G16590
Organism: Arabidopsis thaliana

Ligands in cell-cell communication lists:
- AT1G24140: listed by PlantPhoneDB; from orthologs
- AT1G59970: listed by PlantPhoneDB; from orthologs
- CLE26 (CLAVATA3/ESR (CLE)-related protein 26): listed by PlantPhoneDB; from BIOGRID
- MMP: listed by PlantPhoneDB; from orthologs
- PAP3 (Purple acid phosphatase 3): listed by PlantPhoneDB; from IntAct; from BIOGRID